Protoporphyrin-IX biosynthesis in Picosynechococcus sp. (strain ATCC 27264 / PCC 7002 / PR-6) (Agmenellum quadruplicatum)

Class: Porphyrin-containing compound metabolism

Sub-pathway: 5-aminolevulinate from L-glutamyl-tRNA(Glu)
Step 1 of 2: Glutamyl-tRNA reductase, gene hemA (SYNPCC7002_A1302), UniProt B1XLK6, EC 1.2.1.70
  (S)-4-amino-5-oxopentanoate + tRNA(Glu) + NADP(+) = L-glutamyl-tRNA(Glu) + NADPH + H(+) [RHEA:12344]
  Function: Catalyzes the NADPH-dependent reduction of glutamyl-tRNA(Glu) to glutamate 1-semialdehyde (GSA).
  Evidence for the pathway: by sequence model
Step 2 of 2: Glutamate-1-semialdehyde 2,1-aminomutase, gene hemL (SYNPCC7002_A2206), UniProt B1XIT5, EC 5.4.3.8
  (S)-4-amino-5-oxopentanoate = 5-aminolevulinate [RHEA:14265]
  Cofactors: pyridoxal 5'-phosphate
  Location: Cytoplasm
  Evidence for the pathway: by sequence model

Sub-pathway: coproporphyrinogen-III from 5-aminolevulinate
Step 4 of 4: Uroporphyrinogen decarboxylase, gene hemE (SYNPCC7002_A0823), UniProt B1XIF6, EC 4.1.1.37
  uroporphyrinogen III + 4 H(+) = coproporphyrinogen III + 4 CO2 [RHEA:19865]
  Location: Cytoplasm
  Evidence for the pathway: by sequence model
